Organism: Bacillales
Source: RegPrecise 3
Regulator type: Transcription factor
Regulation mode: repressor
Genomes: Bacillus clausii KSM-K16 (2 genes); Bacillus subtilis subsp. subtilis str. 168 (2 genes); Bacillus licheniformis DSM 13 (2 genes); Bacillus amyloliquefaciens FZB42 (2 genes)
Most common sites: ACATCGACATATCGCGATAT, ATATCGCAAAATGTAGATAT, ATATCGACATATTACGATGT, ATATCGAAATATAACGATAT, ATATCGACATATTTCGATGT, ATATTGACAATTTTCGATAT

Regulated gene orthologs, most conserved first:
- ybcL (Putative efflux transporter): 4 of 4 genomes (ABC1382, BSU01890, BLi00210, RBAM_018550)
- ybzH (Transcriptional regulator, ArsR family): 4 of 4 genomes (ABC1381, BSU01889, BLi00209, RBAM_018560)

Regulog: YbzH - Bacillales
Biological process: Metabolite transport
Regulator family: ArsR
